RIB2 (SGD:S000005427)
GO-CAM causal activity model. Organism: Saccharomyces cerevisiae S288C.

Annotated activities:
- RIB2 has diaminohydroxyphosphoribosylaminopyrimidine deaminase activity [PMID 4555411]
- RIB2 acts in riboflavin biosynthetic process [PMID 5366000]
- RIB2 acts in tRNA pseudouridine synthesis [PMID 15466869]
- RIB2 has pseudouridine synthase activity [PMID 15466869]
- RIB2 has zinc ion binding [PMID 30358795]
Other statements:
- RIB2 (located in cytoplasm) [PMID 14562095]